holliday junction DNA helicase RuvA
KEGG ortholog K03550
Symbol: ruvA

[Pathways]
  Homologous recombination (map03440)

[Functional classification]
  KEGG Orthology (KO) > Brite Hierarchies > Protein families: genetic information processing > DNA repair and recombination proteins
  Enzymes > 3. Hydrolases > 3.6  Acting on acid anhydrides > 3.6.4  Acting on acid anhydrides to facilitate cellular and subcellular movement > 3.6.4.12  DNA helicase
  DNA repair and recombination proteins > Prokaryotic type > DSBR (double strand breaks repair) > HR (homologous recombination) > RecBC pathway proteins
  DNA repair and recombination proteins > Prokaryotic type > DSBR (double strand breaks repair) > HR (homologous recombination) > RecFOR pathway proteins

[Genes in model organisms]
  Escherichia coli K-12 MG1655: ruvA
  Bacillus subtilis subsp. subtilis 168: ruvA
  Mycobacterium tuberculosis H37Rv: ruvA
  Pseudomonas aeruginosa PAO1: ruvA
  Synechocystis sp. PCC 6803: ruvA

[Cross-references]
  COG: COG0632
  GO: 0009378
